Reaction: H2O + 4-Methylumbelliferyl-alpha-D-galactoside <-> alpha-D-Galactose + 4-Methylumbelliferone (SABIO-RK)

Homo sapiens: alpha-galactosidase (EC 3.2.1.22).
  - H2O + 4-Methylumbelliferyl-alpha-D-galactoside => alpha-D-Galactose + 4-Methylumbelliferone; pH 4.6, 37 °C; concentration(4-Methylumbelliferyl-alpha-D-galactoside) 0 to 0.005 M, Vmax 0.0004783 ± 1e-05 mol s^-1 g^-1, Km(4-Methylumbelliferyl-alpha-D-galactoside) 0.0028 ± 0.0002 M
  - H2O + 4-Methylumbelliferyl-alpha-D-galactoside => alpha-D-Galactose + 4-Methylumbelliferone; pH 4, 37 °C; Km(4-Methylumbelliferyl-alpha-D-galactoside) 0.0023 M, concentration(4-Methylumbelliferyl-alpha-D-galactoside) 0 to 0.004 M
  - H2O + 4-Methylumbelliferyl-alpha-D-galactoside => 4-Methylumbelliferone + alpha-D-Galactose; recombinant; pH 4.6; Km(4-Methylumbelliferyl-alpha-D-galactoside) 0.0023 M, Vmax 0.0006389 mol s^-1 g^-1, specific enz. activity 0.0004722 mol s^-1 g^-1, concentration(4-Methylumbelliferyl-alpha-D-galactoside) 0.001 to 0.008 M
  - 4-Methylumbelliferyl-alpha-D-galactoside + H2O => alpha-D-Galactose + 4-Methylumbelliferone; rate law Michaelis-Menten; pH 5, 37 °C; Km(4-Methylumbelliferyl-alpha-D-galactoside) 0.002 M
Homo sapiens: alpha-galactosidase (EC 3.2.1.22), GLA (P06280). Source: Characterization of two alpha-galactosidase mutants (Q279E and R301Q) found in an atypical variant of Fabry disease (PMID 10838196).
  - 4-Methylumbelliferyl-alpha-D-galactoside + H2O => alpha-D-Galactose + 4-Methylumbelliferone
  - H2O + 4-Methylumbelliferyl-alpha-D-galactoside => 4-Methylumbelliferone + alpha-D-Galactose
  - 4-Methylumbelliferyl-alpha-D-galactoside + H2O => alpha-D-Galactose + 4-Methylumbelliferone; recombinant; pH 4.6, 37 °C; Km(4-Methylumbelliferyl-alpha-D-galactoside) 0.0022 M, Vmax 0.0005667 mol s^-1 g^-1, concentration(4-Methylumbelliferyl-alpha-D-galactoside) 0 to 0.005 M
Homo sapiens: alpha-galactosidase (EC 3.2.1.22), GLA (P06280). Source: Role of Ser-65 in the activity of alpha-galactosidase A: characterization of a point mutation (S65T) detected in a patient with Fabry disease (PMID 10845698).
  - H2O + 4-Methylumbelliferyl-alpha-D-galactoside => alpha-D-Galactose + 4-Methylumbelliferone
  - 4-Methylumbelliferyl-alpha-D-galactoside + H2O => 4-Methylumbelliferone + alpha-D-Galactose; inhibited by 1-Deoxygalactonojirimycin
  values for mutant S65T, pH 4.6: Km(4-Methylumbelliferyl-alpha-D-galactoside) 0.0035 M
  values for mutant S65A, pH 4.6: Km(4-Methylumbelliferyl-alpha-D-galactoside) 0.0034 M
  values for mutant E66D, pH 4.6: Km(4-Methylumbelliferyl-alpha-D-galactoside) 0.0023 M
  values for wildtype, pH 4.6: Km(4-Methylumbelliferyl-alpha-D-galactoside) 0.0023 M
Homo sapiens: alpha-galactosidase (EC 3.2.1.22), GLA (P06280). Source: Characterization of human alpha-galactosidase A and B before and after neuraminidase treatment (PMID 167833).
  - H2O + 4-Methylumbelliferyl-alpha-D-galactoside => 4-Methylumbelliferone + alpha-D-Galactose; tissue liver; rate law Michaelis-Menten; pH 5, 37 °C; Km(4-Methylumbelliferyl-alpha-D-galactoside) 0.002 to 0.0117 M
Homo sapiens: alpha-galactosidase (EC 3.2.1.22), GLA (P06280). Source: Purification and properties of the two major isozymes of alpha-galactosidase from human placenta (PMID 201618).
  - 4-Methylumbelliferyl-alpha-D-galactoside + H2O => 4-Methylumbelliferone + alpha-D-Galactose; tissue placenta; rate law Michaelis-Menten; pH 4.4, 20 °C; concentration(4-Methylumbelliferyl-alpha-D-galactoside) 0 to 0.005 M, Km(4-Methylumbelliferyl-alpha-D-galactoside) 0.00155 M
Homo sapiens: alpha-galactosidase (EC 3.2.1.22), GLA (P06280). Source: Plasma alpha-galactosidase A:properties and comparisons with tissue alpha-galactosidases (PMID 210818).
  - 4-Methylumbelliferyl-alpha-D-galactoside + H2O => alpha-D-Galactose + 4-Methylumbelliferone; tissue plasma; rate law Michaelis-Menten; pH 4.6, 37 °C; Vmax 0.02083 katal l^-1, Km(4-Methylumbelliferyl-alpha-D-galactoside) 0.0019 ± 0.0001 M, concentration(unknown compound) 0.0005 katal l^-1, concentration(4-Methylumbelliferyl-alpha-D-galactoside) 0.00025 to 0.0054 M
  - H2O + 4-Methylumbelliferyl-alpha-D-galactoside => 4-Methylumbelliferone + alpha-D-Galactose; tissue plasma; rate law Michaelis-Menten; pH 4.6, 37 °C; Km(4-Methylumbelliferyl-alpha-D-galactoside) 0.0026 ± 0.0001 M
  - 4-Methylumbelliferyl-alpha-D-galactoside + H2O => 4-Methylumbelliferone + alpha-D-Galactose; tissue spleen; rate law Michaelis-Menten; pH 4.6, 37 °C; Km(4-Methylumbelliferyl-alpha-D-galactoside) 0.003 ± 0.0002 M, concentration(4-Methylumbelliferyl-alpha-D-galactoside) 0.0043 M
  - H2O + 4-Methylumbelliferyl-alpha-D-galactoside => 4-Methylumbelliferone + alpha-D-Galactose; tissue plasma; inhibited by myo-Inositol; rate law Inhibition; pH 4.6, 37 °C; Ki(myo-Inositol) 0.29 M
Homo sapiens: alpha-galactosidase (EC 3.2.1.22), GLA (P06280). Source: Purification and properties of human alpha-galactosidases (PMID 4629399).
  - H2O + 4-Methylumbelliferyl-alpha-D-galactoside => 4-Methylumbelliferone + alpha-D-Galactose; tissue placenta; rate law Michaelis-Menten; pH 4, 37 °C; Km(4-Methylumbelliferyl-alpha-D-galactoside) 0.0034 M, concentration(4-Methylumbelliferyl-alpha-D-galactoside) 0.0005 to 0.028 M
Homo sapiens: alpha-galactosidase (EC 3.2.1.22), GLA (P06280). Source: Biochemical and electrophoretic studies of -galactosidase in normal man, in patients with Fabry's disease, and in Equidae (PMID 5028964).
  - 4-Methylumbelliferyl-alpha-D-galactoside + H2O => alpha-D-Galactose + 4-Methylumbelliferone; tissue leukocyte; pH 4, 37 °C; Km(4-Methylumbelliferyl-alpha-D-galactoside) 0.0049 M, concentration(4-Methylumbelliferyl-alpha-D-galactoside) 0 to 0.004 M
  - H2O + 4-Methylumbelliferyl-alpha-D-galactoside => 4-Methylumbelliferone + alpha-D-Galactose; tissue leukocyte; pH 4, 37 °C; concentration(4-Methylumbelliferyl-alpha-D-galactoside) 0.004 M, Km(4-Methylumbelliferyl-alpha-D-galactoside) 0.0191 M
Homo sapiens: alpha-galactosidase (EC 3.2.1.22), GLA (P06280). Source: Fabry's disease: evidence for a physically altered -galactosidase (PMID 5028966).
  - 4-Methylumbelliferyl-alpha-D-galactoside + H2O => alpha-D-Galactose + 4-Methylumbelliferone; tissue skin fibroblast; rate law Michaelis-Menten; pH 4.5, 37 °C; Km(4-Methylumbelliferyl-alpha-D-galactoside) 0.004 M
  - H2O + 4-Methylumbelliferyl-alpha-D-galactoside => 4-Methylumbelliferone + alpha-D-Galactose; tissue liver; rate law Michaelis-Menten; pH 4.5, 37 °C; Km(4-Methylumbelliferyl-alpha-D-galactoside) 0.004 M
Homo sapiens: alpha-galactosidase (EC 3.2.1.22), NAGA (P17050). Source: Purification and properties of the two major isozymes of alpha-galactosidase from human placenta (PMID 201618).
  - 4-Methylumbelliferyl-alpha-D-galactoside + H2O => alpha-D-Galactose + 4-Methylumbelliferone; tissue placenta; rate law Michaelis-Menten; pH 4.4, 20 °C; Km(4-Methylumbelliferyl-alpha-D-galactoside) 0.0131 M, concentration(4-Methylumbelliferyl-alpha-D-galactoside) 0 to 0.005 M
Homo sapiens: alpha-N-acetylgalactosaminidase (EC 3.2.1.49).
  - H2O + 4-Methylumbelliferyl-alpha-D-galactoside => alpha-D-Galactose + 4-Methylumbelliferone; pH 4.8, 37 °C; Km(4-Methylumbelliferyl-alpha-D-galactoside) 0.0068 ± 0.0013 M, concentration(4-Methylumbelliferyl-alpha-D-galactoside) 0 to 0.005 M, Vmax 0.0003117 ± 2e-05 mol s^-1 g^-1
Mus musculus: alpha-galactosidase (EC 3.2.1.22), Gla (P51569). Source: Properties of mouse alpha-galactosidase (PMID 8104).
  - 4-Methylumbelliferyl-alpha-D-galactoside + H2O => 4-Methylumbelliferone + alpha-D-Galactose; tissue liver; rate law Michaelis-Menten; pH 4.3, 37 °C; concentration(4-Methylumbelliferyl-alpha-D-galactoside) 6e-05 to 0.005 M, Km(4-Methylumbelliferyl-alpha-D-galactoside) 0.0014 M, Vmax 0.0005133 katal g^-1